A KEGG ortholog group

[Reactions catalysed]
CDP-diacylglycerol + L-Serine <=> CMP + Phosphatidylserine (R01800)

[Pathways]
Glycine, serine and threonine metabolism (map00260)
Glycerophospholipid metabolism (map00564)
Metabolic pathways (map01100)
Biosynthesis of secondary metabolites (map01110)

[Modules]
Phosphatidylethanolamine (PE) biosynthesis, PA => PS => PE (M00093)

[Functional classification]
Enzymes > 2. Transferases > 2.7  Transferring phosphorus-containing groups > 2.7.8  Transferases for other substituted phosphate groups > 2.7.8.8  this ortholog

Name of this ortholog: CDP-diacylglycerol---serine O-phosphatidyltransferase
KEGG ortholog K00998
Symbol: pssA
EC: 2.7.8.8

[Genes in model organisms]
Escherichia coli K-12 MG1655: pssA

[Cross-references]
COG: COG1502
GO: 0003882

[References]
DeChavigny A et al. Sequence and inactivation of the pss gene of Escherichia coli. Phosphatidylethanolamine may not be essential for cell viability. J Biol Chem 266:5323-32 (1991) PMID:2002065
Lee E et al. Structural basis for membrane association and catalysis by phosphatidylserine synthase in Escherichia coli. Sci Adv 10:eadq4624 (2024) doi:10.1126/sciadv.adq4624
